Enzyme: tyrosine decarboxylase
EC 4.1.1.25
Class: Lyases > Carbon-carbon lyases > Carboxy-lyases
Systematic name: L-tyrosine carboxy-lyase (tyramine-forming)
Also called: L-tyrosine decarboxylase; L-(-)-tyrosine apodecarboxylase; L-tyrosine carboxy-lyase

[Reaction]
  L-tyrosine = tyramine + CO2

[Reactions in KEGG]
  3,4-Dihydroxy-L-phenylalanine <=> Dopamine + CO2 (R02080)
  L-Tyrosine <=> Tyramine + CO2 (R00736)

[Substrates]
  L-tyrosine

[Products]
  tyramine; CO2

[Pathways]
  Tyrosine metabolism (map00350)
  Methane metabolism (map00680)
  Isoquinoline alkaloid biosynthesis (map00950)
  Metabolic pathways (map01100)
  Biosynthesis of secondary metabolites (map01110)

[Comment]
  A pyridoxal-phosphate protein. The bacterial enzyme also acts on 3-hydroxytyrosine and, more slowly, on 3-hydroxyphenylalanine.

[Orthologs]
  tyrosine decarboxylase (tyrDC, K22330)
  tyrosine decarboxylase (TDC-1, K22329)
  L-tyrosine/L-DOPA decarboxylase (TYDC, K29212)
  tyrosine decarboxylase / aspartate 1-decarboxylase (mfnA, adc, K18933)
  tyrosine decarboxylase (TYDC, K01592): Arabidopsis TYRDC

[History]
  EC 4.1.1.25 created 1961

[References]
  McGILVERY RW and COHEN PP. The decarboxylation of L-phenylalanine by Streptococcus faecalis R. J Biol Chem 174:813-6 (1948) PMID:18871240
